Organism: Homo sapiens
Source: HGNC, mainclass

Members (3):
1. LETM1, LETM2, LETMD1

Category: Solute carrier family 55, LETM mitochondrial cation/proton exchangers